Ligand: compound 15b [PMID: 31811124]
Type: synthetic organic

Targets:
CysLT1 receptor [CYSLTR1] (antagonist; pIC50 6.9; human; PMID 31811124)
CysLT2 receptor [CYSLTR2] (antagonist; pIC50 9.2; human; PMID 31811124)